TPPP (tubulin polymerization promoting protein)
Signalling relations curated in SPIKE. Organism: Homo sapiens.

Interacts with: SNCA [PMID 17027006]; GAPDH [PMID 17027006]